Impad1, inositol monophosphatase domain containing 1 (Mus musculus)

Lipid-related gene in the LIPID MAPS Proteome Database (LMP002535). Gene ID 242291. UniProt Q80V26.

Synonyms: 1110001C20Rik; AA408880; AI451589; AL022796; B230207P20; Jaws; gPAPP
Map Location: 4 A1 4
EC Number: 3.1.3.25
Biophysicochemical Properties: Kinetic parameters: KM=21 uM for 3'-phosphoadenosine 5'- phosphate (PAP) {ECO:0000269 PubMed:18695242}; Vmax=9.5 umol/min/mg enzyme {ECO:0000269 PubMed:18695242};
Catalytic Activity: Adenosine 3',5'-bisphosphate + H(2)O = adenosine 5'-phosphate + phosphate. {ECO:0000269 PubMed:18695242}.
Catalytic Activity: Myo-inositol phosphate + H(2)O = myo-inositol + phosphate. {ECO:0000269 PubMed:18695242}.
Cofactor: Name=Mg(2+); Xref=ChEBI:CHEBI:18420; Evidence={ECO:0000250};
Disruption Phenotype: Mutant animals experience severe respiratory distress and died within minutes after birth. At 18.5 dpc, lungs exhibit small alveolar spaces and thickened septa. The rib cage cartilage is hypocellular with abnormal, fibrous-appearing extracellular matrix. Animals show severe skeletal abnormalities, most notably in the longitudinal growth of bones formed by endochondral ossification. The length of the axial skeleton is reduced. The appendicular bones of the upper limbs, as well as the ilium, femur, tibia and fibula of the lower limbs are markedly shorter than in wild-type littermates. The rib cages display malformation characterized by reduced sternal length and correspondingly diminished rib spacing. The process of intramembranous ossification is normal. Mutant animals exhibit a deficiency in glycosaminoglycan sulfation. Mutant cartilage and lung exhibit a substantial decrease in chondroitin 4-sulfate and an increase in nonsulfated chondroitin compared with wild type tissue. {ECO:0000269 PubMed:18695242}.
Enzyme Regulation: Strongly inhibited by lithium. {ECO:0000269 PubMed:18695242}.
Function: May play a role in the formation of skeletal elements derived through endochondral ossification, possibly by clearing adenosine 3',5'-bisphosphate produced by Golgi sulfotransferases during glycosaminoglycan sulfation. {ECO:0000269 PubMed:18695242}.
Pathway: Polyol metabolism; myo-inositol biosynthesis; myo- inositol from D-glucose 6-phosphate: step 2/2.
Ptm: Contains N-linked glycan resistant to endoglycosydase H. {ECO:0000250}.
Similarity: Belongs to the inositol monophosphatase family. {ECO:0000305}.
Subcellular Location: Golgi apparatus {ECO:0000269 PubMed:18695242}. Golgi apparatus, trans-Golgi network membrane {ECO:0000250}; Single-pass type II membrane protein {ECO:0000250}.
KEGG pathways: Inositol phosphate metabolism; Metabolic pathways; Sulfur metabolism
GO function: 3'(2'),5'-bisphosphate nucleotidase activity (IEA); 3'-nucleotidase activity (IDA); inositol monophosphate 1-phosphatase activity (IEA); inositol monophosphate 3-phosphatase activity (IEA); inositol monophosphate 4-phosphatase activity (IEA); metal ion binding (IEA)
GO process: chondrocyte development (IMP); chondroitin sulfate metabolic process (IMP); dephosphorylation (IDA); embryonic digit morphogenesis (IMP); endochondral ossification (IMP); inositol biosynthetic process (IEA); phosphatidylinositol phosphorylation (IEA); post-embryonic development (IMP); skeletal system development (IMP)
GO component: Golgi apparatus (ISO); integral component of membrane (IEA)
Domains: Inositol monophosphatase, conserved site; Inositol_monophosphatase